Reaction: (+)-caryolan-1-ol = (+)-(E)-beta-caryophyllene + H2O
Mass and charge balanced.
Compounds:
- (+)-caryolan-1-ol (MNXM1107482; chebi:63196), C15H26O, charge 0, SMILES CC1(C)C[C@@H]2[C@@H]1CC[C@@]1(C)CCC[C@]2(O)C1
- (+)-(E)-beta-caryophyllene (MNXM2879; chebi:63190), C15H24, charge 0, SMILES C=C1CC/C=C(\C)CC[C@H]2[C@H]1CC2(C)C
- H2O (WATER; mnx:WATER), H2O, charge 0, SMILES [H]O[H]

The same reaction in each source database:
- MetaCyc: (+)-beta-caryophyllene + H2O = (+)-caryolan-1-ol
- Rhea: (+)-(E)-beta-caryophyllene + H2O = (+)-caryolan-1-ol
- ModelSEED: H2O + (+)-beta-Caryophyllene = (+)-Caryolan-1-ol

Names: (+)-beta-caryophyllene hydrolase [cyclizing, (+)-caryolan-1-ol-forming]; (+)-caryolan-1-ol synthase; GcoA; R09835
EC numbers: 3.7.1.15 (Transferred entry: 4.2.1.138); 4.2.1.138 ((+)-caryolan-1-ol synthase)
Source identifiers: MetaCyc RXN-12775, Rhea 31795, ModelSEED rxn16676
MetaNetX MNXR191379
